Isoquinoline alkaloid biosynthesis (SABIO-RK pathway)
Class: Biosynthesis of Other Secondary Metabolites

1. S-Adenosyl-L-methionine + (S)-Reticuline <-> S-Adenosyl-L-homocysteine + Laudanine
   Methyltransferases (EC 2.1.1): Papaver somniferum 7OMT (Q6WUC2)
2. S-Adenosyl-L-methionine + Stylopine <-> S-Adenosyl-L-homocysteine + (S)-cis-N-Methylstylopine
3. S-Adenosyl-L-methionine + (S)-Norcoclaurine <-> S-Adenosyl-L-homocysteine + (S)-Coclaurine
4. S-Adenosyl-L-methionine + (S)-Norlaudanosoline <-> S-Adenosyl-L-homocysteine + (S)-6-O-Methylnorlaudanosoline
5. S-Adenosyl-L-methionine + Columbamine <-> S-Adenosyl-L-homocysteine + Palmatine
   columbamine O-methyltransferase (EC 2.1.1.118): Coptis japonica Q8H9A8
6. S-Adenosyl-L-methionine + 3'-Hydroxy-N-methyl-(S)-coclaurine <-> S-Adenosyl-L-homocysteine + (S)-Reticuline
7. S-Adenosyl-L-methionine + (S)-Scoulerine <-> S-Adenosyl-L-homocysteine + 5,8,13,13a-Tetrahydrocolumbamine
   (S)-scoulerine 9-O-methyltransferase (EC 2.1.1.117): Coptis japonica Q8H9A8
8. S-Adenosyl-L-methionine + 5,8,13,13a-Tetrahydrocolumbamine <-> S-Adenosyl-L-homocysteine + Tetrahydropalmatine
   tetrahydrocolumbamine 2-O-methyltransferase (EC 2.1.1.89): Coptis japonica Q8H9A8
9. S-Adenosyl-L-methionine + (S)-Coclaurine <-> S-Adenosyl-L-homocysteine + (S)-N-Methylcoclaurine
10. S-Adenosyl-L-methionine + 12-Hydroxydihydrochelirubine <-> S-Adenosyl-L-homocysteine + Dihydromacarpine
11. S-Adenosyl-L-methionine + 10-Hydroxydihydrosanguinarine <-> S-Adenosyl-L-homocysteine + Dihydrochelirubine
12. S-Adenosyl-L-methionine + (S)-Norreticuline <-> S-Adenosyl-L-homocysteine + (S)-Reticuline
13. S-Adenosyl-L-methionine + (S)-3'-Hydroxycoclaurine <-> S-Adenosyl-L-homocysteine + (S)-Norreticuline
14. S-Adenosyl-L-methionine + (S)-6-O-Methylnorlaudanosoline <-> S-Adenosyl-L-homocysteine + (S)-Nororientaline
15. S-Adenosyl-L-methionine + (R)-Norreticuline <-> S-Adenosyl-L-homocysteine + (R)-Reticuline
16. S-Adenosyl-L-methionine + (R)-Reticuline <-> S-Adenosyl-L-homocysteine + Laudanine
   Methyltransferases (EC 2.1.1): Papaver somniferum 7OMT (Q6WUC2)
17. S-Adenosyl-L-methionine + (S)-Norlaudanosoline <-> S-Adenosyl-L-homocysteine + 6-O-Methylnorlaudanosoline
   (RS)-norcoclaurine 6-O-methyltransferase (EC 2.1.1.128): Argemone platyceras; Mus musculus
18. NADP+ + Morphine <-> H+ + NADPH + Morphinone
   morphine 6-dehydrogenase (EC 1.1.1.218): Cavia porcellus
   inhibitors (-): Cadmium chloride; Phenylarsine oxide
19. NAD+ + Morphine <-> NADH + H+ + Morphinone
   morphine 6-dehydrogenase (EC 1.1.1.218): Cavia porcellus
   inhibitors (-): Cadmium chloride; Phenylarsine oxide
20. Morphine <-> Codeine
21. Acceptor + (S)-Reticuline <-> Reduced acceptor + 1,2-Dehydroreticuline
22. 2 H2O + NADP+ + Stylopine <-> H+ + NADPH + O2 + (S)-Cheilanthifoline
23. 2 H2O + NADP+ + Berbamunine <-> H+ + NADPH + O2 + (S)-N-Methylcoclaurine + (R)-N-Methylcoclaurine
24. NADP+ + 5,6,8,14-Tetradehydro-3,6-dimethoxy-17-methyl-morphinan-4,7-diol <-> H+ + NADPH + Salutaridine
25. Acetyl-CoA + 5,6,8,14-Tetradehydro-3,6-dimethoxy-17-methyl-morphinan-4,7-diol <-> Coenzyme A + 7-O-Acetylsalutaridinol
26. H+ + NADPH + O2 + Protopine <-> H2O + NADP+ + 6-Hydroxyprotopine
   protopine 6-monooxygenase (EC 1.14.14.98): Eschscholzia californica CYP82N2v2 (F2Z9C1)
27. Protopine <-> (S)-cis-N-Methylstylopine
28. 2 H2O + NADP+ + Guattegaumerine <-> H+ + NADPH + O2 + 2 (R)-N-Methylcoclaurine
29. Tryptamine + Protoemetine <-> Deoxytubulosine
30. 2 NADP+ + (R)-Canadine <-> 2 H+ + 2 NADPH + Berberine
31. 2 L-Tyrosine + O2 <-> 2 L-Dopa
   monophenol monooxygenase (EC 1.14.18.1): Agaricus bisporus
   inhibitors (-): beta-Thujaplicin
32. H2O + L-Tyrosine + O2 <-> NH3 + H2O2 + 3-(4-Hydroxyphenyl)pyruvate
   L-amino-acid oxidase (EC 1.4.3.2): Bungarus fasciatus A8QL52; Daboia russelii G8XQX1, P0DI90, P86535; Naja kaouthia P0C2D4; Ophiophagus hannah
   cofactors: FAD
33. L-Tyrosine + O2 <-> H2O + L-Dopa
   monophenol monooxygenase (EC 1.14.18.1): Agaricus bisporus; Pholiota nameko tyr1 (A7BHQ9)
   inhibitors (-): Ergothioneine
34. L-Tyrosine + 2-Oxoglutarate <-> L-Glutamate + 3-(4-Hydroxyphenyl)pyruvate
   histidinol-phosphate transaminase (EC 2.6.1.9): Thermotoga maritima hisC (Q9X0D0); Zymomonas mobilis
   tyrosine transaminase (EC 2.6.1.5): Klebsiella pneumoniae tyrB (O85746); Rattus norvegicus Tat (P04694); Thermococcus litoralis OCC_04737 (Q9UWK8), OCC_04335 (Q9UWK9); Trypanosoma cruzi P33447
   branched-chain-amino-acid transaminase (EC 2.6.1.42): Bacillus brevis; Methanococcus aeolicus ilvE (A6UWA0)
   aromatic-amino-acid transaminase (EC 2.6.1.57): Bacillus brevis; Methanococcus aeolicus; Saccharomyces cerevisiae ARO8 (P53090)
   aspartate transaminase (EC 2.6.1.1): Bacillus brevis; Escherichia coli aspC (P00509)
   cofactors: Pyridoxal phosphate
35. L-Tyrosine <-> CO2 + Tyramine
   tyrosine decarboxylase (EC 4.1.1.25): Arabidopsis thaliana ELI5 (Q8RY79); Enterococcus faecalis tyrDC (P0DTQ4), tdc (Q838D6); Enterococcus faecium tdc (A0A481NV25); Periplaneta americana
   cofactors: Pyridoxal phosphate
36. L-Tyrosine + O2 + Tetrahydrobiopterin <-> L-Dopa + 4a-Hydroxytetrahydrobiopterin
   tyrosine 3-monooxygenase (EC 1.14.16.2): Bos taurus TH (P17289); Homo sapiens TH (P07101); Mucuna pruriens var. utilis; Rattus norvegicus Th (P04177)
   inhibitors (-): L-Phenylalanine
   cofactors: 6,7-Dimethyl-tetrahydropteridine; Fe2+
37. 2 O2 + (S)-Canadine <-> 2 H2O2 + Berberine
38. 2 H2O + NADP+ + (S)-Canadine <-> H+ + NADPH + O2 + 5,8,13,13a-Tetrahydrocolumbamine
   (S)-canadine synthase (EC 1.14.19.68): Coptis japonica CYP719A1 (Q948Y1)
   inhibitors (-): (S)-Scoulerine
39. 2 H2O + NADP+ + 2'-Norberbamunine <-> H+ + NADPH + O2 + (R)-N-Methylcoclaurine + (S)-Coclaurine
40. Secologanin + Dopamine <-> H2O + Deacetylipecoside
41. Secologanin + Dopamine <-> H2O + Deacetylisoipecoside
42. O2 + (S)-Reticuline <-> H2O2 + (S)-Scoulerine
43. 2 O2 + 5,8,13,13a-Tetrahydrocolumbamine <-> 2 H2O2 + Columbamine
44. H+ + NADPH + O2 + (S)-N-Methylcoclaurine <-> H2O + NADP+ + 3'-Hydroxy-N-methyl-(S)-coclaurine
   N-methylcoclaurine 3'-monooxygenase (EC 1.14.14.102): Eschscholzia californica CYP80B1 (O64899)
45. O2 + (S)-N-Methylcoclaurine <-> H2O + 3'-Hydroxy-N-methyl-(S)-coclaurine
46. O2 + Dihydromacarpine <-> H2O2 + Macarpine
47. H+ + NADPH + O2 + Dihydrochelirubine <-> H2O + NADP+ + 12-Hydroxydihydrochelirubine
48. O2 + Dihydrochelirubine <-> H2O2 + Chelirubine
49. NADP+ + (R)-Reticuline <-> H+ + NADPH + 1,2-Dehydroreticuline
50. Morphinone <-> Oripavine
51. NADP+ + Codeine <-> H+ + NADPH + 7,8-Didehydro-4,5-epoxy-3-methoxy-17-methoxy-(5_)-morphinan-6-one
   morphine 6-dehydrogenase (EC 1.1.1.218): Cavia porcellus
52. 2 H2O + NADP+ + (S)-Cheilanthifoline <-> H+ + NADPH + O2 + (S)-Scoulerine
53. 2 H2O + NADP+ + Salutaridine <-> H+ + NADPH + O2 + (R)-Reticuline
54. 7-O-Acetylsalutaridinol <-> Thebaine
55. 6-Hydroxyprotopine <-> Dihydrosanguinarine
56. Deoxytubulosine <-> Alangimarckine
57. L-Dopa <-> CO2 + Dopamine
   aromatic-L-amino-acid decarboxylase (EC 4.1.1.28): Homo sapiens DDC (P20711); Periplaneta americana; Rattus norvegicus Ddc (P14173); Sus scrofa DDC (P80041)
   histidine decarboxylase (EC 4.1.1.22): Homo sapiens HDC (P19113)
   tyrosine decarboxylase (EC 4.1.1.25): Enterococcus faecalis tyrDC (P0DTQ4), tdc (Q838D6); Enterococcus faecium tdc (A0A481NV25)
   inhibitors (-): (S)-alpha-Fluoromethyltyrosine; Carbidopa
   cofactors: Pyridoxal phosphate
58. 3-(4-Hydroxyphenyl)pyruvate <-> CO2 + 4-Hydroxyphenylacetaldehyde
59. NADH + H+ + O2 + Tyramine <-> NAD+ + H2O + Dopamine
60. Deacetylipecoside <-> Demethylalangiside
61. Deacetylisoipecoside <-> Protoemetine
62. Deacetylisoipecoside <-> Demethylisoalangiside
63. O2 + 2 Columbamine <-> 2 H2O + 2 Berberine
64. 7,8-Didehydro-4,5-epoxy-3-methoxy-17-methoxy-(5_)-morphinan-6-one <-> Neopinone
65. Thebaine <-> Oripavine
66. H+ + NADPH + O2 + Dihydrosanguinarine <-> H2O + NADP+ + 10-Hydroxydihydrosanguinarine
67. O2 + Dihydrosanguinarine <-> H2O2 + Sanguinarine
68. Dopamine + 3,4-Dihydroxyphenylacetaldehyde <-> H2O + (S)-Norlaudanosoline
69. H2O + O2 + Dopamine <-> NH3 + H2O2 + 3,4-Dihydroxyphenylacetaldehyde
70. Dopamine + 4-Hydroxyphenylacetaldehyde <-> H2O + (S)-Norcoclaurine
71. Demethylalangiside <-> Alangiside
72. Protoemetine <-> Emetine
73. Protoemetine <-> Cephaeline
74. Protoemetine <-> Tubulosine
75. Protoemetine <-> Ankorine
76. Demethylisoalangiside <-> Isoalangiside
77. Neopinone <-> Thebaine